Pathway figure: Schematic abstract of the oncogenic and CSCs-promoting role of MALAT1 in HCC
Paper: Targeting the Epigenetic Non-Coding RNA MALAT1/Wnt Signaling Axis as a Therapeutic Approach to Suppress Stemness and Metastasis in Hepatocellular Carcinoma. Hang-Lung Chang, et al. Cells. 2020 Apr;9(4):1020. PMC7226390, F7
Possible Homo sapiens genes, matched automatically to the figure's text: MALAT1, CTNNB1, STAT3, TWIST1
Possible Mus musculus genes, matched automatically to the figure's text: Malat1, Ctnnb1, Stat3, Myc, Twist1

Caption: Schematic abstract of the oncogenic and CSCs-promoting role of MALAT1 in HCC. The molecular targeting of the long non-coding RNA MALAT1 suppresses the stemness and metastatic phenotypes of hepatocellular carcinoma cells by modulating the Wnt/β-catenin signaling pathway.
